3-(9Z-octadecenoyl)-sn-glycerol + 1,2-di-(9Z-octadecenoyl)-sn-glycero-3-phosphocholine = 1,3-di-(9Z-octadecenoyl)-glycerol + (9Z-octadecenoyl)-sn-glycero-3-phosphocholine
Rhea reaction RHEA:38743

Participants:
- 3-(9Z-octadecenoyl)-sn-glycerol [3-oleoyl-sn-glycerol]: CHEBI:75938; formula C21H40O4, charge 0; SMILES CCCCCCCC/C=C\CCCCCCCC(=O)OC[C@H](O)CO
- 1,2-di-(9Z-octadecenoyl)-sn-glycero-3-phosphocholine [1,2-dioleoyl-sn-glycero-3-phosphocholine]: CHEBI:74669; formula C44H84NO8P, charge 0; SMILES CCCCCCCC/C=C\CCCCCCCC(=O)OC[C@H](COP(=O)([O-])OCC[N+](C)(C)C)OC(=O)CCCCCCC/C=C\CCCCCCCC
- 1,3-di-(9Z-octadecenoyl)-glycerol [1,3-dioleoylglycerol]: CHEBI:75735; formula C39H72O5, charge 0; SMILES CCCCCCCC/C=C\CCCCCCCC(=O)OCC(O)COC(=O)CCCCCCC/C=C\CCCCCCCC
- (9Z-octadecenoyl)-sn-glycero-3-phosphocholine [oleoyl-sn-glycero-3-phosphocholine]: CHEBI:76083; formula C26H52NO7P, charge 0; SMILES *OC[C@H](COP(=O)([O-])OCC[N+](C)(C)C)O*
Reaction SMILES (left to right): CCCCCCCC/C=C\CCCCCCCC(=O)OC[C@H](O)CO.CCCCCCCC/C=C\CCCCCCCC(=O)OC[C@H](COP(=O)([O-])OCC[N+](C)(C)C)OC(=O)CCCCCCC/C=C\CCCCCCCC>>CCCCCCCC/C=C\CCCCCCCC(=O)OCC(O)COC(=O)CCCCCCC/C=C\CCCCCCCC.*OC[C@]([H])(COP(=O)([O-])OCC[N+](C)(C)C)O*
Status: approved, chemically balanced.

Enzymes curated in Swiss-Prot (5 proteins, 5 organisms):
- Mus musculus (Mouse): Pla2g15, Lysosomal phospholipase A and acyltransferase (Q8VEB4; physiological direction left-to-right; experimental; PMID:17626977)
- Bos taurus (Bovine): PLA2G15, Lysosomal phospholipase A and acyltransferase (Q8WMP9; physiological direction left-to-right; by similarity)
- Canis lupus familiaris (Dog) (Canis familiaris): PLA2G15, Lysosomal phospholipase A and acyltransferase (Q6XPZ3; physiological direction left-to-right; by similarity)
- Homo sapiens (Human): PLA2G15, Lysosomal phospholipase A and acyltransferase (Q8NCC3; physiological direction left-to-right; by similarity)
- Rattus norvegicus (Rat): Pla2g15, Lysosomal phospholipase A and acyltransferase (Q675A5; physiological direction left-to-right; by similarity)

Literature: PMID:17626977
